trans-tetradec-2-enoyl-CoA
Type: small molecule
Organism: Homo sapiens
Identifier: CHEBI:27721

Curated causal relations that act on it:
1. ACADL (Long-chain specific acyl-CoA dehydrogenase, mitochondrial) up-regulates the quantity of trans-tetradec-2-enoyl-CoA (small molecule) by chemical modification.
  Evidence (PMID 18227065; Homo sapiens): Very-long-chain acyl-CoA dehydrogenase (VLCAD) is a member of the family of acyl-CoA dehydrogenases (ACADs). Very-long-chain acyl-CoA dehydrogenase (VLCAD)3 is one of five acyl-CoA dehydrogenases (ACADs) that catalyze the initial, rate-limiting step of mitochondrial fatty acid β-oxidation, with distinct but overlapping fatty acyl chain-length specificities.When myristoyl-CoA was added, the yellow enzyme solution turned colorless, indicating that the enzyme flavin was reduced by the substrate.
2. myristoyl-CoA(4-) (small molecule) up-regulates the quantity of trans-tetradec-2-enoyl-CoA (small molecule) as its precursor.
  Evidence (PMID 18227065; Homo sapiens): Very-long-chain acyl-CoA dehydrogenase (VLCAD) is a member of the family of acyl-CoA dehydrogenases (ACADs). Very-long-chain acyl-CoA dehydrogenase (VLCAD)3 is one of five acyl-CoA dehydrogenases (ACADs) that catalyze the initial, rate-limiting step of mitochondrial fatty acid β-oxidation, with distinct but overlapping fatty acyl chain-length specificities.When myristoyl-CoA was added, the yellow enzyme solution turned colorless, indicating that the enzyme flavin was reduced by the substrate.
3. Trifunctional enzyme (complex: HADHA, HADHB) down-regulates the quantity of trans-tetradec-2-enoyl-CoA (small molecule) by chemical modification.
  Evidence (PMID 29551309; Homo sapiens): In humans, a single enzyme catalyzes the three last steps in the β-oxidation of long-chain fatty acids, the mitochondrial trifunctional protein (MTP) complex. The second step in the β-oxidation of fatty acids is the hydration of the trans-double bond to generate a 3-l-hydroxyacyl-coA ester, catalyzed by enoyl-coA hydratase.